Relations of Homo sapiens CCDC42 in Comparative Toxicogenomics Database, through Pathway Commons
Pathway Commons computed the links between genes from records about chemicals. Many just mean that two genes share a chemical or a treatment in the cited papers.

CCDC42 is affected by CGP 52608 [PMID 28238834]; aflatoxin B1 [PMID 30157460]; benzo[a]pyrene [PMID 27901495]; benzo[e]pyrene [PMID 30157460]; methapyrilene [PMID 30157460]; silicon dioxide [PMID 25895662].
CCDC42 is in a complex with RORA.